Pathway figure: Mystery of Diabetic Cardiomyopathy: From Early Concepts and Underlying Mechanisms to Novel Therapeutic Possibilities
Paper: The Mystery of Diabetic Cardiomyopathy: From Early Concepts and Underlying Mechanisms to Novel Therapeutic Possibilities. Petra Grubić Rotkvić, et al. Int J Mol Sci. 2021 Jun;22(11):5973. PMC8198766, F1

Caption: Potential mechanisms involved in diabetic cardiomyopathy. AGE, advanced glycation end products; CAD, coronary artery disease; HBP, hexosamine biosynthesis pathway; miRNA, microRNA; O-GlcNAc, O-linked beta-N-acetylglucosamine; RAAS, renin–angiotensin–aldosterone system; ER endoplasmic reticulum.
